MNXR203337: reaction in the MetaNetX namespace

Reaction: (-)-coronaridine + NADP(+) = (-)-16-carbomethoxycleaviminium + H(+) + NADPH
Mass and charge balanced.

The same reaction in each source database:
- Rhea 81327: (-)-16-carbomethoxycleaviminium + NADPH + H(+) = (-)-coronaridine + NADP(+)
